Organism: Bradyrhizobium diazoefficiens (strain JCM 10833 / BCRC 13528 / IAM 13628 / NBRC 14792 / USDA 110)

Sub-pathway: alpha-ribazole from 5,6-dimethylbenzimidazole
Step 1 of 2: Nicotinate-nucleotide--dimethylbenzimidazole phosphoribosyltransferase, gene cobT (blr3276), UniProt Q89Q54, EC 2.4.2.21
  5,6-dimethylbenzimidazole + nicotinate beta-D-ribonucleotide = alpha-ribazole 5'-phosphate + nicotinate + H(+) [RHEA:11196]
  Evidence for the pathway: by sequence model

Pathway: alpha-ribazole biosynthesis (nucleoside biosynthesis) in Bradyrhizobium diazoefficiens (strain JCM 10833 / BCRC 13528 / IAM 13628 / NBRC 14792 / USDA 110).
